Pathway figure: Involvement of NEMO in different pathways
Paper: NEMO/IKKγ: Emerging player in the NF-κB pathway and potential therapeutic target in inflammation. Chowdhury Forhadul Karim, et al. Inflammation. 2026 Apr 1;49(1). PMC13171945, F3
Possible Homo sapiens genes, matched automatically to the figure's text: IRAK4, IRAK1, TRAF6, TAB2, TAB3, ATM, TRADD, TRAF2, RIPK1, RELA, LAT, ZAP70, IL1B, CCL2, ICAM1

Caption: Involvement of NEMO in different pathways. (A) TLR and IL1-R pathway, (B) TNFR1 pathway, (C) ROS pathway, (D) TCR pathway, (E) DNA Damage. Created in BioRender. Karim, C. (2026) https://BioRender.com/6ltg1jt
